Organism: Homo sapiens
Type: enzyme
Location: Membrane; Single-pass type I membrane protein
General function: Involved in receptor activity
Specific function: Putative adhesion molecule that mediates sialic-acid dependent binding to cells. Preferentially binds to alpha-2,3- and alpha-2,6-linked sialic acid. Also binds disialogangliosides (disialogalactosyl globoside, disialyl lactotetraosylceramide and disialyl GalNAc lactotetraoslylceramide). The sialic acid recognition site may be masked by cis interactions with sialic acids on the same cell surface. In the immune response, may act as an inhibitory receptor upon ligand induced tyrosine phosphorylation by recruiting cytoplasmic phosphatase(s) via their SH2 domain(s) that block signal transduction through dephosphorylation of signaling molecules. Mediates inhibition of natural killer cells cytotoxicity. May play a role in hemopoiesis. Inhibits differentiation of CD34+ cell precursors towards myelomonocytic cell lineage and proliferation of leukemic myeloid cells (in vitro)
Domains: I-set (PF07679), V-set (PF07686)

## Associated metabolites
D-Mannose (PMID 17139284, 17016423)

## References
PMID 16959974, PMID 10567377, PMID 10499918, PMID 10764831, PMID 10611343, PMID 11389909, PMID 12438315, PMID 14747738, PMID 16623661, PMID 16895906

Protein: Sialic acid-binding Ig-like lectin 7 (gene SIGLEC7, UniProt Q9Y286, HMDBP02570, locus 19q13.3); also called AIRM-1, Adhesion inhibitory receptor molecule 1, CD328 antigen, CDw328, D-siglec, QA79 membrane protein, Siglec-7, p75